Por (MGI:MGI:97744)
Organism: Mus musculus
Type: Gene Ontology causal activity model

Annotated activities:
- Por has oxidoreductase activity [mutant phenotype: PMID 11742006]